ceramide cholinephosphotransferase
Rhea reaction RHEA:16273

Enzyme classification: EC 2.7.8.3, ceramide cholinephosphotransferase
Equation: CDP-choline + an N-acylsphing-4-enine = a sphingomyelin + CMP + H(+)
Left side:
- CDP-choline [CDP-choline(1−)]: CHEBI:58779; formula C14H25N4O11P2, charge -1; SMILES C[N+](C)(C)CCOP(=O)([O-])OP(=O)([O-])OC[C@H]1O[C@@H](n2ccc(N)nc2=O)[C@H](O)[C@@H]1O
- an N-acylsphing-4-enine [N-acylsphingosine]: CHEBI:52639; formula C19H36NO3R, charge 0; SMILES [1*]C(=O)N[C@@H](CO)[C@H](O)/C=C/CCCCCCCCCCCCC
Right side:
- a sphingomyelin [sphingomyelin d18:1]: CHEBI:17636; formula C24H48N2O6PR, charge 0; SMILES *C(=O)N[C@@H](COP(=O)([O-])OCC[N+](C)(C)C)[C@H](O)/C=C/CCCCCCCCCCCCC
- CMP [cytidine 5'-monophosphate(2−)]: CHEBI:60377; formula C9H12N3O8P, charge -2; SMILES Nc1ccn([C@@H]2O[C@H](COP(=O)([O-])[O-])[C@@H](O)[C@H]2O)c(=O)n1
- H(+) [hydron]: CHEBI:15378; formula H, charge 1; SMILES [H+]
Reaction SMILES (left to right): C[N+](C)(C)CCOP(=O)([O-])OP(=O)([O-])OC[C@H]1O[C@@H](N2C=CC(N)=NC2=O)[C@H](O)[C@@H]1O.[1*]C(=O)N[C@@H](CO)[C@H](O)/C=C/CCCCCCCCCCCCC>>*C(=O)N[C@@H](COP(=O)([O-])OCC[N+](C)(C)C)[C@H](O)/C=C/CCCCCCCCCCCCC.NC1=NC(=O)N([C@@H]2O[C@H](COP(=O)([O-])[O-])[C@@H](O)[C@H]2O)C=C1.[H+]
Status: approved, chemically balanced.
Gene Ontology function: GO:0047493 ceramide cholinephosphotransferase activity
Cross-references: MetaCyc CERAMIDE-CHOLINEPHOSPHOTRANSFERASE-RXN; KEGG R01891

Literature: PMID:13610834
